tauroursodeoxycholate(in) + glutathione(in) + ATP + H2O = tauroursodeoxycholate(out) + glutathione(out) + ADP + phosphate + H(+)
Rhea reaction RHEA:66420

Left side:
- tauroursodeoxycholate (inside): CHEBI:132028; formula C26H44NO6S, charge -1; SMILES C[C@H](CCC(=O)NCCS(=O)(=O)[O-])[C@H]1CC[C@H]2[C@@H]3[C@@H](O)C[C@@H]4C[C@H](O)CC[C@]4(C)[C@H]3CC[C@]12C
- glutathione [glutathionate(1−)] (inside): CHEBI:57925; formula C10H16N3O6S, charge -1; SMILES [NH3+][C@@H](CCC(=O)N[C@@H](CS)C(=O)NCC(=O)[O-])C(=O)[O-]
- ATP [ATP(4−)]: CHEBI:30616; formula C10H12N5O13P3, charge -4; SMILES Nc1ncnc2c1ncn2[C@@H]1O[C@H](COP(=O)([O-])OP(=O)([O-])OP(=O)([O-])[O-])[C@@H](O)[C@H]1O
- H2O [water]: CHEBI:15377; formula H2O, charge 0; SMILES O
Right side:
- tauroursodeoxycholate (outside): CHEBI:132028; formula C26H44NO6S, charge -1; SMILES C[C@H](CCC(=O)NCCS(=O)(=O)[O-])[C@H]1CC[C@H]2[C@@H]3[C@@H](O)C[C@@H]4C[C@H](O)CC[C@]4(C)[C@H]3CC[C@]12C
- glutathione [glutathionate(1−)] (outside): CHEBI:57925; formula C10H16N3O6S, charge -1; SMILES [NH3+][C@@H](CCC(=O)N[C@@H](CS)C(=O)NCC(=O)[O-])C(=O)[O-]
- ADP [ADP(3−)]: CHEBI:456216; formula C10H12N5O10P2, charge -3; SMILES Nc1ncnc2c1ncn2[C@@H]1O[C@H](COP(=O)([O-])OP(=O)([O-])[O-])[C@@H](O)[C@H]1O
- phosphate [hydrogenphosphate]: CHEBI:43474; formula HO4P, charge -2; SMILES O=P([O-])([O-])O
- H(+) [hydron]: CHEBI:15378; formula H, charge 1; SMILES [H+]
Reaction SMILES (left to right): [H][C@@]12C[C@H](O)CC[C@]1(C)[C@@]1([H])CC[C@@]3(C)[C@@]([H])(CC[C@]3([H])[C@H](C)CCC(=O)NCCS(=O)(=O)[O-])[C@]1([H])[C@@H](O)C2.[NH3+][C@@H](CCC(=O)N[C@@H](CS)C(=O)NCC(=O)[O-])C(=O)[O-].NC1=NC=NC2=C1N=CN2[C@@H]1O[C@H](COP(=O)([O-])OP(=O)([O-])OP(=O)([O-])[O-])[C@@H](O)[C@H]1O.[H]O[H]>>[H][C@@]12C[C@H](O)CC[C@]1(C)[C@@]1([H])CC[C@@]3(C)[C@@]([H])(CC[C@]3([H])[C@H](C)CCC(=O)NCCS(=O)(=O)[O-])[C@]1([H])[C@@H](O)C2.[NH3+][C@@H](CCC(=O)N[C@@H](CS)C(=O)NCC(=O)[O-])C(=O)[O-].NC1=NC=NC2=C1N=CN2[C@@H]1O[C@H](COP(=O)([O-])OP(=O)([O-])[O-])[C@@H](O)[C@H]1O.O=P([O-])([O-])O.[H+]
Status: approved, transport across a membrane, chemically balanced.

Enzymes curated in Swiss-Prot (4 proteins, 4 organisms):
- Homo sapiens (Human): ABCC4, ATP-binding cassette sub-family C member 4 (O15439; physiological direction left-to-right; experimental; PMID:16282361)
- Bos taurus (Bovine): ABCC4, ATP-binding cassette sub-family C member 4 (A0AAA9T569; by similarity)
- Mus musculus (Mouse): Abcc4, ATP-binding cassette sub-family C member 4 (E9Q236; physiological direction left-to-right; by similarity)
- Rattus norvegicus (Rat): Abcc4, ATP-binding cassette subfamily C member 4 (F1M3J4; physiological direction left-to-right; by similarity)

Literature: PMID:16282361
